# ribonuclease P/MRP protein subunit POP7
KEGG ortholog K14526
Symbol: POP7, RPP2
EC: 3.1.26.5

[Pathways]
- Ribosome biogenesis in eukaryotes (map03008)

[Functional classification]
- KEGG Orthology (KO) > Brite Hierarchies > Protein families: genetic information processing > Ribosome biogenesis
- KEGG Orthology (KO) > Brite Hierarchies > Protein families: genetic information processing > Transfer RNA biogenesis
- KEGG Orthology (KO) > Brite Hierarchies > Protein families: genetic information processing > Mitochondrial biogenesis
- Enzymes > 3. Hydrolases > 3.1  Acting on ester bonds > 3.1.26  Endoribonucleases producing 5'-phosphomonoesters > 3.1.26.5  ribonuclease P
- Ribosome biogenesis > Eukaryotic type > Pre-60S particles > RNases > RNase MRP
- Transfer RNA biogenesis > Eukaryotic type > 5'processing factors > Ribonucrease P
- Mitochondrial biogenesis > Mitochondrial DNA transcription, translation, and replication factors > Mitochondrial transcription and translation factors > RNase MRP

[Genes in model organisms]
- Saccharomyces cerevisiae (budding yeast): POP7

[Cross-references]
- GO: 0004526

[References]
- Chamberlain JR et al. Purification and characterization of the nuclear RNase P holoenzyme complex reveals extensive subunit overlap with RNase MRP. Genes Dev 12:1678-90 (1998) PMID:9620854
